Reaction: 4-mercapto-4-methylpentan-2-one + pyruvate + NH4(+) = S-(4-oxo-2-methylpentan-2-yl)-L-cysteine + H2O
Mass and charge balanced.

The same reaction in each source database:
- MetaCyc: S-(4-oxo-2-methylpentan-2-yl)-L-cysteine + H2O => 4-methyl-4-sulfanylpentan-2-one + pyruvate + ammonium
- ModelSEED: H2O + 4-methyl-4-sulfanylpentan-2-one-[Cys] conjugate = NH3 + Pyruvate + 4-MMP

Names: cysteine-S-conjugate beta-lyase
EC numbers: 4.4.1.13 (cysteine-S-conjugate beta-lyase)
Source identifiers: MetaCyc RXN-19558, ModelSEED rxn46639
MetaNetX MNXR186984
